Or8g19 (MGI:MGI:109308)
Organism: Mus musculus
Type: Gene Ontology causal activity model

Annotated activities:
- Or8g19 acts causally upstream of or within G protein-coupled receptor signaling pathway [sequence alignment: PMID 14611657]
- Or8g19 acts causally upstream of or within sensory perception of smell [sequence alignment: PMID 14611657]
- Or8g19 has olfactory receptor activity [sequence alignment: PMID 14611657]
Other statements:
- Or8g19 (located in membrane) [sequence alignment: PMID 14611657]